glutamate removal from folates

Organism: Homo sapiens
Source: HumanCyc 17.1

Reactions in order:
1. a tetrahydrofolate-glutamate + H2O => a tetrahydrofolate-glutamate + L-glutamate (EC 3.4.19.9; RXN-3741)
   enzyme: folylpolyglutamate γ-glutamyl hydrolase, encoded by GGH; located in lysosome; evidence: experimental, PMID 8816764. Note: The human gene encoding γ-glutamyl hydrolase was discovered based on its sequence similarity to the rat gene [PMID 8816764], with which it shares 67% identity. Like the rat gene it has a leader sequence of 24 amino acids, and is heavily glycosylated, with 4 potential Asn-containing glycosylation sites (the rat enzyme contains 7 such sites). However, unlike the rat enzyme it is an endopeptidase. Acting in vitro on methotrexate pentaglutamate it cleaved the furthermost γ-glutamyl linkage, forming methotrexate tetraglutamate initially, followed by the triglutamte, diglutamate, and finally methotrexate (monoglutamate) [PMID 8621474]. In addition, while the rat enzyme had no substrate preference between a diglutamate and pentaglutamate derivatives, the human enzyme clearly prefers the pentaglutamate form. It should be mentioned that other researchers have purified another form of this enzyme from Jejunal brush borders [PMID 2867095]. That enzyme had a molecular weight of about 700 kDa, and upon denaturation, two polypeptides were observed, with molecular weights of 145 and 115 kDa. The relationship of these two proteins is not clear [PMID 8816764].

Genes (1): GGH

Identifier: PWY-2161B
Pathway class: Folate Biosynthesis
Evidence: computational, experimental

Summary:
General Background Folates are required in a variety of reactions (known as one-carbon metabolism), where they act as carriers of one-carbon units in various oxidation states. These one-carbon units are utilized in the biosynthesis of various cellular components, including glycine, methionine, formylmethionine, thymidylate, pantothenate and purine nucleotides. Folate is modified in cells by successive additions of L-glutamate residues, forming folate polyglutamates (or folylpoly-γ-glutamates) (see folate polyglutamylation). Most of the glutamate residues are added by γ-carboxy-linked polyglutamylation via an amide linkage to the γ-carboxylate group of the folate or folate derivative. Since these isopeptide bonds are different from the more common α-carboxyl-linked amide bonds, they are not hydrolyzed by most peptidases or proteases. About This Pathway As humans are not able to synthesize folate in vivo, they are absolutely dependent on nutritional sources, making folate a vitamin. Food folates exist mainly as the polyglutamylated forms 5-methyltetrahydropteroyl mono-L-glutamate (5-methyl-H4PteGlun) and 10-formyl-tetrahydrofolate mono-L-glutamate (formyl-H4PteGlun) [PMID 405403]. In humans, during the absorption of food folates, which are usually polyglutamylated, the folate derivatives are hydrolyzed to a mono-glutamate level prior to transport by the enzyme γ-glutamyl hydrolase. The monoglutamylated forms are then metabolized within the enterocyte into 5-methyl-H4PteGlu1. This monoglutamyl folate coenzyme is the plasma form of the vitamin [PMID 13906633, 2736319], and is transported to peripheral tissues where it is demethylated by the vitamin B12-dependent methionine synthase to monoglutamyl tetrahydrofolate (H4PteGlu1). γ-Glutamyl hydrolases exhibit either endo- or exopeptidase activity, depending on the tissue of origin [PMID 6547136]. In mammals they are often lysosomal with an acidic pH optimum [PMID 2174100]. The enzyme is often sulfhydryl and zinc dependent [PMID 2867095, 2341911], may be heavily glycosylated [PMID 1150668, 8343522].
